V-type proton ATPase 116 kDa subunit a isoform 4 (gene ATP6V0A4, UniProt Q9HBG4, HMDBP01307, locus 7q34); also called V-ATPase 116 kDa isoform a4, Vacuolar proton translocating ATPase 116 kDa subunit a isoform 4, Vacuolar proton translocating ATPase 116 kDa subunit a kidney isoform, SubName: ATPase, H+ transporting, lysosomal V0 subunit a4, isoform CRA_a

Organism: Homo sapiens
Location: Multi-pass membrane protein; Apical cell membrane
General function: Involved in hydrogen ion transmembrane transporter activity
Specific function: Part of the proton channel of the V-ATPase that is involved in normal vectorial acid transport into the urine by the kidney
Domains: V_ATPase_I (PF01496)

Associated metabolites
Calcium; Adenosine triphosphate; ADP; Phosphate; Water

Gene Ontology
Component: protein complex; macromolecular complex; proton-transporting two-sector atpase complex, proton-transporting domain
Function: transmembrane transporter activity; substrate-specific transmembrane transporter activity; ion transmembrane transporter activity; cation transmembrane transporter activity; inorganic cation transmembrane transporter activity; monovalent inorganic cation transmembrane transporter activity; hydrogen ion transmembrane transporter activity; transporter activity
Process: atp synthesis coupled proton transport; nucleotide metabolic process; nucleoside phosphate metabolic process; nucleobase, nucleoside and nucleotide metabolic process; nucleobase, nucleoside, nucleotide and nucleic acid metabolic process; cellular nitrogen compound metabolic process; nitrogen compound metabolic process; metabolic process; purine nucleotide biosynthetic process; purine nucleoside triphosphate biosynthetic process; purine ribonucleoside triphosphate biosynthetic process; atp biosynthetic process; purine nucleotide metabolic process

References
PMID 14702039, PMID 12690205, PMID 12853948, PMID 12414817, PMID 10973252, PMID 11181995